actinomycin lactonohydrolase
KEGG reaction R03711

## Equation
Actinomycin + H2O <=> Actinomycinic monolactone

## Compounds
  H2O (C00001, H2O)
  Actinomycin (C01775)
  Actinomycinic monolactone (C03597)

## Enzymes
  actinomycin lactonase (EC 3.1.1.39)
